Integrating network pharmacology with molecular docking to rationalize the ethnomedicinal use of Alchornea laxiflora (Benth.) Pax & K. Hoffm. for efficient treatment of depression
Integrating network pharmacology with molecular docking to rationalize the ethnomedicinal use of Alchornea laxiflora (Benth.) Pax & K. Hoffm. for efficient treatment of depression. Nem Kumar Jain, et al. Front Pharmacol. 2024;15(NA). PMC10949534, F11

Bioactive- Target-Pathway network in which brick-colored diamonds depict bioactive compounds, red-colored circle nodes represent targets and green-colored triangles represent pathways

Automatic matches of the figure's words to Homo sapiens gene names (unchecked): PTK2, EGFR, ESR1, STAT3, AR, SRC, MAPK1, PIK3R1, AKT1
